A lipid-related gene of Macaca mulatta (LIPID MAPS Proteome Database).

Similarity: Belongs to the acyl-CoA dehydrogenase family.
KEGG pathways: Carbon metabolism; Fatty acid degradation; Fatty acid metabolism; Leucine degradation, leucine => acetoacetate + acetyl-CoA; Malonate semialdehyde pathway, propanoyl-CoA => Acetyl-CoA; Metabolic pathways; PPAR signaling pathway; Propanoate metabolism; Valine, leucine and isoleucine degradation; beta-Alanine metabolism; beta-Oxidation
GO function: flavin adenine dinucleotide binding (IEA); medium-chain-acyl-CoA dehydrogenase activity (IEA)
GO process: cardiac muscle cell differentiation (IEA); carnitine metabolic process, CoA-linked (IEA); fatty acid beta-oxidation using acyl-CoA dehydrogenase (IEA); glycogen biosynthetic process (IEA); liver development (IEA); medium-chain fatty acid metabolic process (IEA); post-embryonic development (IEA); regulation of gluconeogenesis (IEA); response to cold (IEA); response to starvation (IEA)
GO component: mitochondrion (IEA)
Domains: Acyl-CoA dehydrogenase, conserved site; Acyl-CoA dehydrogenase/oxidase C-terminal; Acyl-CoA dehydrogenase/oxidase, N-terminal; Acyl-CoA dehydrogenase/oxidase, N-terminal and middle domain; Acyl-CoA oxidase/dehydrogenase, central domain

Together, these records describe ACADM, acyl-CoA dehydrogenase, C-4 to C-12 straight chain (Macaca mulatta).